EC 1.14.12.18: biphenyl 2,3-dioxygenase (BRENDA) (part 4 of 4)
Reaction: biphenyl + NADH + H+ + O2 = (1S,2R)-3-phenylcyclohexa-3,5-diene-1,2-diol + NAD+

Protein in bacterium B-358: bphA (A6N2I7) (large subunit fragment) [Vezina 2008]
Source tissue in bacterium B-358: isolated from river water [Vezina 2008]
Subunits in bacterium B-358: diversity of the C-terminal portion of the biphenyl dioxygenase large subunit [Vezina 2008]
Names used in bacterium B-358: biphenyl dioxygenase [Vezina 2008]; BPDO [Vezina 2008]; BphA [Vezina 2008]

Protein in bacterium YT01: bphA (A6N2I8) (large subunit fragment) [Vezina 2008]
Source tissue in bacterium YT01: isolated from soil samples [Vezina 2008]
Subunits in bacterium YT01: diversity of the C-terminal portion of the biphenyl dioxygenase large subunit [Vezina 2008]
Names used in bacterium YT01: biphenyl dioxygenase [Vezina 2008]; BPDO [Vezina 2008]; BphA [Vezina 2008]

Protein in Paenibacillus sp. B-257: bphA (A6N2I6) (large subunit fragment) [Vezina 2008]
Source tissue in Paenibacillus sp. B-257: isolated from soil samples [Vezina 2008]
Subunits in Paenibacillus sp. B-257: diversity of the C-terminal portion of the biphenyl dioxygenase large subunit [Vezina 2008]
Names used in Paenibacillus sp. B-257: biphenyl dioxygenase [Vezina 2008]; BPDO [Vezina 2008]; BphA [Vezina 2008]

Protein in Pseudomonas putida KF715: and strain KF751 [Kagami 2008]; studied in [Pieper 2008]
Substrates and products in Pseudomonas putida KF715: 5,7-dihydroxyflavone + NADH + H+ + O2 -> 2-(2,3-dihydroxyphenyl)-5,7-dihydroxy-chromen-4-one + NAD+ (BphA1 (1-22) and BphA1 (2-2), expression of the mutants in together with bphA2A3A4B from strain KF707) [Kagami 2008]; 7-hydroxyflavone + NADH + H+ + O2 -> 2-(2,3-dihydroxyphenyl)-7-hydroxy-chromen-4-one + NAD+ (BphA1 (1-22) and BphA1 (2-2), expression of the mutants together with bphA2A3A4B from strain KF707) [Kagami 2008]; trans-chalcone is converted into 3-(2,3-dihydroxyphenyl)-1-phenylpropan-1-one and further into 1,3-bis-(2,3-dihydroxyphenyl)-propan-1-one [Kagami 2008]

Protein in Cupriavidus necator / Cupriavidus necator H850 / Pseudomonas sp. JB-1: studied in [Vezina 2008]
Subunits in Cupriavidus necator / Cupriavidus necator H850 / Pseudomonas sp. JB-1: diversity of the C-terminal portion of the biphenyl dioxygenase large subunit [Vezina 2008]
Names used in Cupriavidus necator / Cupriavidus necator H850 / Pseudomonas sp. JB-1: biphenyl dioxygenase [Vezina 2008]; BPDO [Vezina 2008]; BphA [Vezina 2008]

Protein in Pseudomonas sp. Cam-1: studied in [Vezina 2008]
Subunits in Pseudomonas sp. Cam-1: diversity of the C-terminal portion of the biphenyl dioxygenase large subunit [Vezina 2008]
Names used in Pseudomonas sp. Cam-1: biphenyl dioxygenase [Vezina 2008]; BPDO [Vezina 2008]; BphA1 [Vezina 2008]

Protein in uncultured soil bacterium: bphA (A5YWJ0), bphA (A5YWJ1), bphA (A5YWJ2), bphA (A5YWJ3), bphA (A5YWJ4), bphA (A5YWJ5), bphA (A5YWJ6), bphA (A5YWJ7), bphA (A5YWJ8), bphA (A5YWJ9), bphA (A5YWK0), bphA (A5YWK1), bphA (A5YWK2), bphA (A5YWK3), bphA (A5YWK4), bphA (A5YWK5), bphA (A5YWK6) (bphA (A5YWJ0): large subunit fragment; uncultured soil bacterium; bphA (A5YWJ1): large subunit fragment; uncultured soil bacterium; bphA (A5YWJ2): large subunit fragment; uncultured soil bacterium; bphA (A5YWJ3): large subunit fragment; uncultured soil bacterium; bphA (A5YWJ4): large subunit fragment; uncultured soil bacterium; bphA (A5YWJ5): large subunit fragment; uncultured soil bacterium; bphA (A5YWJ6): large subunit fragment; uncultured soil bacterium; bphA (A5YWJ7): large subunit fragment; uncultured soil bacterium; bphA (A5YWJ8): large subunit fragment; uncultured soil bacterium; bphA (A5YWJ9): large subunit fragment; uncultured soil bacterium; bphA (A5YWK0): large subunit fragment; uncultured soil bacterium; bphA (A5YWK1): large subunit fragment; uncultured soil bacterium; bphA (A5YWK2): large subunit fragment; uncultured soil bacterium; bphA (A5YWK3): large subunit fragment; uncultured soil bacterium; bphA (A5YWK4): large subunit fragment; uncultured soil bacterium; bphA (A5YWK5): large subunit fragment; uncultured soil bacterium; bphA (A5YWK6): large subunit fragment; uncultured soil bacterium) [Vezina 2008]
Subunits in uncultured soil bacterium: diversity of the C-terminal portion of the biphenyl dioxygenase large subunit [Vezina 2008]
Names used in uncultured soil bacterium: biphenyl dioxygenase [Vezina 2008]; BPDO [Vezina 2008]; BphA [Vezina 2008]

Protein in Rhodococcus sp. G10: S5GDK5 [Shumkova 2014]
Natural substrates and products in Rhodococcus sp. G10: biphenyl + NADH + H+ + O2 -> (1S,2R)-3-phenylcyclohexa-3,5-diene-1,2-diol + NAD+ [Shumkova 2014]
Cofactors in Rhodococcus sp. G10: NADH [Shumkova 2014]
Names used in Rhodococcus sp. G10: BDO [Shumkova 2014]; BphA1 (gene name, biphenyl 2,3-dioxygenase alpha-subunit) [Shumkova 2014]

Protein in Sphingobium yanoikuyae B8/36: former name Beijerinckia sp. [Resnick 1993, Resnick 1996]
Substrates and products in Sphingobium yanoikuyae B8/36: biphenyl + NAD(P)H + O2 -> (1S,2R)-dihydroxy-3-phenylcyclohexa-3,5-diene + NAD(P)+ [Resnick 1993]; carbazole + NADH + O2 -> 3-hydroxycarbazole + NAD+ (formation of an unstable cis-carbazole-3,4-dihydrodiol is proposed) [Resnick 1993]; 6,7-dihydro-5H-benzocycloheptene + NAD(P)H + O2 -> (-)-cis-(1R,2S)-dihydroxybenzocycloheptane + NAD(P)+ [Resnick 1996]

Protein in Methylophilus sp. / Stenotrophomonas sp.: studied in [Uhlik 2009]
Source tissue in Methylophilus sp. / Stenotrophomonas sp.: from bacteria in the rhizosphere of horseradish and bulk soil contaminated by polychlorinated biphenyls [Uhlik 2009]
Names used in Methylophilus sp. / Stenotrophomonas sp.: biphenyl dioxygenase [Uhlik 2009]; BphA [Uhlik 2009]

Protein in Rhodococcus sp. M5: studied in [Correa 2010b]
Expression in Rhodococcus sp. M5: up-regulated (exposure to polychlorinated biphenyl and Aroclor 1242 results in a marked increase of two out of the four BPH genes. Exposure of soil microcosms to different polychlorinated biphenyl congeners results in different expression patterns of biphenyl dioxygenase genes) [Correa 2010b]
Names used in Rhodococcus sp. M5: biphenyl dioxygenase [Correa 2010b]; BPH [Correa 2010b]

Protein in Burkholderia sp. JB1 / Pseudomonas sp. B4: studied in [Correa 2010c]
Expression in Burkholderia sp. JB1 / Pseudomonas sp. B4: exposure of soil microcosms to different polychlorinated biphenyl congeners results in different expression patterns of biphenyl dioxygenase genes [Correa 2010c]
Names used in Burkholderia sp. JB1 / Pseudomonas sp. B4: biphenyl dioxygenase [Correa 2010c]; BPH [Correa 2010c]

Protein in Burkholderia sp. LB4000: studied in [Barriault 2002]
Substrates and products in Burkholderia sp. LB4000: 2,2',3,3'-tetrachlorobiphenyl + NADH + O2 -> ? [Barriault 2002]; 2,2',5,5'-tetrachlorobiphenyl + NADH + O2 -> ? [Barriault 2002]

Protein in Pseudomonas aeruginosa: studied in [Witzig 2006]
Names used in Pseudomonas aeruginosa: biphenyl dioxygenase [Witzig 2006]; BphA1 [Witzig 2006]

Protein in Achromobacter sp.: studied in [Uhlik 2009]
Source tissue in Achromobacter sp.: from second most abundant taxon present in the horseradish rhizosphere [Uhlik 2009]
Names used in Achromobacter sp.: biphenyl dioxygenase [Uhlik 2009]

Protein in Hydrogenophaga sp.: studied in [Uhlik 2009]
Source tissue in Hydrogenophaga sp.: from bacterium, that dominates biphenyl metabolism in the horseradish rhizosphere soil [Uhlik 2009]
Names used in Hydrogenophaga sp.: biphenyl dioxygenase [Uhlik 2009]

Protein in Methylovorus / Variovorax sp.: studied in [Uhlik 2009]
Source tissue in Methylovorus / Variovorax sp.: from bacterium present in the horseradish rhizosphere [Uhlik 2009]
Names used in Methylovorus / Variovorax sp.: biphenyl dioxygenase [Uhlik 2009]

Protein in Paenibacillus sp.: studied in [Uhlik 2009]
Source tissue in Paenibacillus sp.: from predominant biphenyl-utilizing bacteria in the initial bulk soil [Uhlik 2009]
Names used in Paenibacillus sp.: biphenyl dioxygenase [Uhlik 2009]

Protein in Enterobacter sp. LY402: isolated from polluted soil [Cao 2011]
Natural substrates and products in Enterobacter sp. LY402: biphenyl + NADH + H+ + O2 -> (1S,2R)-3-phenylcyclohexa-3,5-diene-1,2-diol + NAD+ [Cao 2011]; the strain LY402 shows polychlorinated biphenyls degradation abilities of BphA1, molecular simulation and ligand docking studies, overview [Cao 2011]

Protein in Rhodococcus sp. RHA1: bphA1 (Q53122) [Furusawa 2004]; studied in [Pieper 2008]

Protein in Rhodococcus erythropolis TA421: bphA1 (Q79EP8) (large subunit) [Witzig 2006]; TA421 [Correa 2010c]

Protein in Pseudomonas alcaligenes B-357: B-357 [Uhlik 2009]; studied in [Vezina 2008]

Protein in Pseudomonas aeruginosa JI104: studied in [Witzig 2006]

Protein in Rhodococcus erythropolis BD2: BD2 [Correa 2010b]

Protein in Comamonas testosteroni TK102: TK102 [Vezina 2008]

Protein in Cupriavidus necator A5: studied in [Vezina 2008]

Protein in Pseudomonas sp. Cam1: Cam1 [Capodicasa 2009]

References:
[Resnick 1993] Resnick, S.M.; Torok, D.S.; Gibson, D.T. Oxidation of carbazole to 3-hydroxycarbazole by naphthalene 1,2-dioxygenase and biphenyl 2,3-dioxygenase (1993), FEMS Microbiol. Lett., 113, 297-302.
[Resnick 1996] Resnick, S.M.; Gibson, D.T. Oxidation of 6,7-dihydro-5H-benzocycloheptene by bacterial strains expressing naphthalene dioxygenase, biphenyl dioxygenase, and toluene dioxygenase yields homochiral mono-ol or cis-diol enantiomers as major products (1996), Appl. Environ. Microbiol., 62, 1364-1368.
[Barriault 2002] Barriault, D.; Plante, M.M.; Sylvestre, M. Family shuffling of a targeted bphA region to engineer biphenyl dioxygenase (2002), J. Bacteriol., 184, 3794-3800.
[Furusawa 2004] Furusawa, Y.; Nagarajan, V.; Tanokura, M.; Masai, E.; Fukuda, M.; Senda, T. Crystal structure of the terminal oxygenase component of biphenyl dioxygenase derived from Rhodococcus sp. strain RHA1 (2004), J. Mol. Biol., 342, 1041-1052.
[Witzig 2006] Witzig, R.; Junca, H.; Hecht, H.J.; Pieper, D.H. Assessment of toluene/biphenyl dioxygenase gene diversity in benzene-polluted soils: links between benzene biodegradation and genes similar to those encoding isopropylbenzene dioxygenases (2006), Appl. Environ. Microbiol., 72, 3504-3514.
[Kagami 2008] Kagami, O.; Shindo, K.; Kyojima, A.; Takeda, K.; Ikenaga, H.; Furukawa, K.; Misawa, N. Protein engineering on biphenyl dioxygenase for conferring activity to convert 7-hydroxyflavone and 5,7-dihydroxyflavone (chrysin) (2008), J. Biosci. Bioeng., 106, 121-127.
[Uhlik 2009] Uhlik, O.; Jecna, K.; Mackova, M.; Vlcek, C.; Hroudova, M.; Demnerova, K.; Paces, V.; Macek, T. Biphenyl-metabolizing bacteria in the rhizosphere of horseradish and bulk soil contaminated by polychlorinated biphenyls as revealed by stable isotope probing (2009), Appl. Environ. Microbiol., 75, 6471-6477.
[Correa 2010b] Correa, P.A.; Lin, L.; Just, C.L.; Hu, D.; Hornbuckle, K.C.; Schnoor, J.L.; Van Aken, B. The effects of individual PCB congeners on the soil bacterial community structure and the abundance of biphenyl dioxygenase genes (2010), Environ. Int., 36, 901-906.
[Correa 2010c] Correa, P.A.; Lin, L.; Just, C.L.; Hu, D.; Hornbuckle, K.C.; Schnoor, J.L.; Van Aken, B. The effects of individual PCB congeners on the soil bacterial community structure and the abundance of biphenyl dioxygenase genes (2010), Environ. Int., 36, 906-910.
[Pieper 2008] Pieper, D.; Seeger, M. Bacterial metabolism of polychlorinated biphenyls (2008), J. Mol. Microbiol. Biotechnol., 15, 121-138.
[Vezina 2008] Vezina, J.; Barriault, D.; Sylvestre, M. Diversity of the C-terminal portion of the biphenyl dioxygenase large subunit (2008), J. Mol. Microbiol. Biotechnol., 15, 139-151.
[Capodicasa 2009] Capodicasa, S.; Fedi, S.; Carnevali, M.; Caporali, L.; Viti, C.; Fava, F.; Zannoni, D. Terminal-restriction fragment length polymorphism analysis of biphenyl dioxygenase genes from a polychlorinated biphenyl-polluted soil (2009), Res. Microbiol., 160, 742-750.
[Cao 2011] Cao, Y.M.; Xu, L.; Jia, L.Y. Analysis of PCBs degradation abilities of biphenyl dioxygenase derived from Enterobacter sp. LY402 by molecular simulation (2011), New Biotechnol., 29, 90-98.
[Shumkova 2014] Shumkova, E.; Egorova, D.; Korsakova, E.; Dorofeeva, L.; Plotnikova, E. Molecular biological characterization of biphenyl-degrading bacteria and identification of the biphenyl 2,3-dioxygenase alpha-subunit genes (2014), Microbiology (Russian Federation), 83, 160-168 .